# MetR - Psychromonadaceae/Aeromonadales

Organism: Psychromonadaceae/Aeromonadales
Source: RegPrecise 3
Regulator type: Transcription factor
Regulation mode: repressor (activator)
Genomes: Moritella sp. PE36 (2 genes); Psychromonas ingrahamii 37 (2 genes); Aeromonas hydrophila subsp. hydrophila ATCC 7966 (2 genes); Aeromonas salmonicida subsp. salmonicida A449 (2 genes); Tolumonas auensis DSM 9187 (2 genes)
Most common sites: CATCAATTAATTTCAAC, TATGAATTTGATTCATG, CATGAATCAAATTCATA, GTTGAAATTAATTGATG, TATGAATTTACCTCATG, TTTGAATGGTATACATG

Regulated gene orthologs, most conserved first:
- metE (5-methyltetrahydropteroyltriglutamate--homocysteine methyltransferase (EC 2.1.1.14)): 5 of 5 genomes (PE36_01285, Ping_3386, AHA_1956, ASA_2338, Tola_2944)
- metR (Homocysteine-responsive transcriptional regulator of methionine metabolism, LysR family): 5 of 5 genomes (PE36_01280, Ping_1476, AHA_1955, ASA_2339, Tola_2943)

Biological process: Methionine biosynthesis
Effector: Homocysteine
Regulator family: LysR
